Type: synthetic organic

Targets:
- 5-HT3A [Htr3a] (agonist; pEC50 6.7-6.9; rat; PMID 9756382, 10204690)
- 5-HT3A [HTR3A] (agonist; pKi 6.6-7.2; human; PMID 7565620, 9463477, 11489465, 8818349, 11104834)
- 5-HT3A [Htr3a] (agonist; pKi 9.0; rat; PMID 7565620, 9517385)
- 5-HT3A [HTR3A] (agonist, selective; pEC50 5.4-5.8; human; PMID 9950429, 8848005, 7565620, 9463477, 10204690)
- 5-HT3AB [HTR3A|HTR3B] (agonist, selective; pEC50 5.7; human; PMID 9950429)
- 5-HT3AB [HTR3A|HTR3B] (agonist; pKi 7.0; human; PMID 11489465)

Ligand: meta-chlorphenylbiguanide